HOS1 (SGD:S000006272)
Organism: Saccharomyces cerevisiae S288C
Type: Gene Ontology causal activity model

Annotated activities:
- HOS1 acts in positive regulation of transcription by RNA polymerase II [PMID 17706600]
- HOS1 has protein lysine deacetylase activity [PMID 20832720]
- HOS1 has zinc ion binding [PMID 30358795]
Other statements:
- HOS1 (part of histone deacetylase complex) [PMID 22543816]